L-histidine degradation into L-glutamate in Hahella chejuensis (strain KCTC 2396)

Class: Amino-acid degradation

Sub-pathway: N-formimidoyl-L-glutamate from L-histidine
Step 2 of 3: Urocanate hydratase, gene hutU (HCH_04171), UniProt Q2SEP6, EC 4.2.1.49
  4-imidazolone-5-propanoate = trans-urocanate + H2O [RHEA:13101]
  Cofactors: NAD(+)
  Location: Cytoplasm
  Evidence for the pathway: by sequence model
Step 3 of 3: Imidazolonepropionase, gene hutI (HCH_04169), UniProt Q2SEP8, EC 3.5.2.7
  4-imidazolone-5-propanoate + H2O = N-formimidoyl-L-glutamate [RHEA:23660]
  Cofactors: Zn(2+), Fe(3+)
  Location: Cytoplasm
  Evidence for the pathway: by sequence model

Sub-pathway: L-glutamate from N-formimidoyl-L-glutamate (hydrolase route)
Step 1 of 1: Formimidoylglutamase, gene hutG (HCH_04170), UniProt Q2SEP7, EC 3.5.3.8
  N-formimidoyl-L-glutamate + H2O = formamide + L-glutamate [RHEA:22492]
  Cofactors: Mn(2+)
  Function: Catalyzes the conversion of N-formimidoyl-L-glutamate to L-glutamate and formamide.
  Evidence for the pathway: by sequence model
